col12a1a (ZFIN:ZDB-GENE-090728-1)
GO-CAM causal activity model. Organism: Danio rerio.

Annotated activities:
- col12a1a acts causally upstream of or within regeneration [genetic interaction: PMID 28743881]
- col12a1a acts causally upstream of or within regulation of axon regeneration [genetic interaction: PMID 28743881]